Candidate Homo sapiens genes, from OCR of the figure and alias matching: AR, CTNNB1, ERBB3

Caption: AR antagonists have been shown to inhibit cell proliferation in A) TNBC AR+ and B) ER-HER2+AR+ breast cancer subtypes, the latter through its interaction with the HER2/3, Wnt/β-Catenin and c-MYC pathways. On the other hand, AR antagonists results in increased cell proliferation in C) ER+AR+ breast cancer cells through its interaction with the ER signaling pathway, and AR agonists may therefore be of benefit in this setting. D) AR overexpression may be a mechanism of Tamoxifen resistance, and inhibition of AR may be of benefit in this setting.
Paper: Importance of Breast Cancer Subtype in the Development of Androgen Receptor Directed Therapy. Elgene Lim, et al. Curr Breast Cancer Rep. ;6(2):71-78. PMC4026357, Figure 1
Pathway figure: Importance of Breast Cancer Subtype in the Development of Androgen Receptor Directed Therapy
